Post-Translational Modification Networking in WNK-Centric Hypertension Regulation and Electrolyte Homeostasis
The Post-Translational Modification Networking in WNK-Centric Hypertension Regulation and Electrolyte Homeostasis. Shiuan-Chen Lin, et al. Biomedicines. 2022 Sep;10(9):2169. PMC9496095, F2

Pathophysiological changes induced by the genetic variants of WNK signaling pathway on the regulation of hypertension and/or electrolyte homeostasis via modulating ion channels on the nephron epithelium. Thick red arrow: pathological result of corresponding mutation; thin black arrow: result of normal physiological condition.

Candidate Homo sapiens genes, from OCR of the figure and alias matching: WNK4, KLHL3, CUL3, WNK1
Candidate Mus musculus genes, from OCR of the figure and alias matching: Wnk4, Enc, Klhl3, Cul3, da, Wnk1
